CDK14 (cyclin dependent kinase 14)
Homo sapiens, iPTMnet

Substrates (phosphorylation sites) (2):
- LRP6 (LDL receptor related protein 6): S1490 (SIGNOR); S1490 (UniProt); PMID 20059949, 16341017
- CCNY (cyclin Y): S71 (SIGNOR); S73 (SIGNOR); S288 (UniProt); S295 (UniProt); S71 (UniProt); S73 (UniProt); S83 (UniProt); T67 (UniProt); PMID 24794231, 23186163
